Pathway figure: DSB repair pathways
Paper: γ-H2AX in recognition and signaling of DNA double-strand breaks in the context of chromatin. Andrea Kinner, et al. Nucleic Acids Res. 2008 Oct;36(17):5678-5694. PMC2553572, Figure 2
Text mining of the figure suggests these Homo sapiens genes: ATM, BRCA2, RAD51, RAD52, TDP1, PNKP, XRCC1, XRCC4, ERCC1

Caption: DSB repair pathways. (A) Homologous recombination repair (HRR). After the initial sensing of the DSB by MRN and the activation of ATM, H2AX is phosphorylated, which in turn elicits a sequence of signaling events thought to ultimately cause the activation of nucleases such as Mre11 and CtIP to process the DNA ends and generate ssDNA with 3′ overhangs. ssDNA is bound by RPA, which is subsequently exchanged by Rad51 and Rad51 paralogs. This exchange is facilitated by Rad52, Rad54 and BRCA2. The Rad51-decorated DNA fiber initiates strand invasion into an intact homologous DNA molecule that leads to the formation of a Holiday junction. The DNA sequence around the DSB is copied by DNA synthesis associated with branch migration, and the process is completed by resolution of the Holiday junction. HRR is a templated repair process and is therefore error free (). (B) DNA-PK-dependent nonhomologous end joining (D-NHEJ). DNA ends are recognized by Ku, which recruits, after processing by Tdp1 or PNKP, DNA-PKcs. Upon end-binding, DNA-PKcs is activated and phosphorylates itself and possibly also other proteins (like H2AX on an adjacent nucleosome). Phosphorylated DNA-PKcs is thought to be released from the DNA end, which allows the DNA ligase IV/XRCC4/XLF complex to mediate end-ligation possibly with the help of a DNA polymerase that catalyzes gap filling (,,). (C) Back up pathway of nonhomologous end joining (B-NHEJ). There is evidence that cells of higher eukaryotes with defects in D-NHEJ rejoin the majority of DSBs using an alternative repair pathway that is not utilizing any of the HRR-associated activities (). This pathway is therefore termed backup NHEJ (B-NHEJ). Although details of this pathway remain to be elucidated, there is evidence that it utilizes the PARP-1/DNA Ligase III/XRCC1 repair module known to be involved in the repair of SSB and base damages (), and that its function is facilitated by the linker histone H1 (). (D) Single strand annealing (SSA). This repair pathway shares features of HRR and NHEJ, and is best described in yeast (). After the initial sensing of the DSBs and processing of the ends by an exonuclease, possibly the MRN complex, the generated ssDNA tails are loaded with RPA. Ends are resected until homologous regions are exposed on the two DNA strands and pairing of these regions is facilitated by Rad52. After appropriate gap filling and removal of the overhangs by the ERCC1/XPF nuclease, a ligation step restores DNA integrity. The repair pathways described in B, C and D are associated with loss (and sometimes gain) of DNA material and are by nature error prone.
